MNXR102316: Phenylacetate-CoA ligase (hydroxyphenylacetate)

Reaction: diphosphate (MNXM11) + AMP (MNXM728294) + 4 Hydroxyphenylacetyl CoA (MNXM735079) = ATP (MNXM3) + CoA (MNXM727276) + 4-hydroxyphenylacetate (MNXM735208)
Not balanced or not checked.
Compounds:
- diphosphate (MNXM11; chebi:33019), HO7P2, charge -3, SMILES [H]OP(=O)([O-])OP(=O)([O-])[O-]
- AMP (MNXM728294; chebi:456215), C10H12N5O7P, charge -2, SMILES NC1=NC=NC2=C1N=CN2[C@@H]1O[C@H](COP(=O)([O-])[O-])[C@@H](O)[C@H]1O
- 4 Hydroxyphenylacetyl CoA (MNXM735079; biggM:hphaccoa)
- ATP (MNXM3; chebi:30616), C10H12N5O13P3, charge -4, SMILES NC1=NC=NC2=C1N=CN2[C@@H]1O[C@H](COP(=O)([O-])OP(=O)([O-])OP(=O)([O-])[O-])[C@@H](O)[C@H]1O
- CoA (MNXM727276; chebi:57287), C21H32N7O16P3S, charge -4, SMILES CC(C)(COP(=O)([O-])OP(=O)([O-])OC[C@H]1O[C@@H](N2C=NC3=C2N=CN=C3N)[C@H](O)[C@@H]1OP(=O)([O-])[O-])[C@@H](O)C(=O)NCCC(=O)NCCS
- 4-hydroxyphenylacetate (MNXM735208; chebi:48999), C8H7O3, charge -1, SMILES O=C([O-])CC1=CC=C(O)C=C1
EC numbers: 6.2.1.-

The same reaction in each source database:
- BiGG PACCOAL2 (Phenylacetate-CoA ligase (hydroxyphenylacetate)): AMP C10H12N5O7P + Diphosphate + 4 Hydroxyphenylacetyl CoA C29H42N7O18P3S = ATP C10H12N5O13P3 + Coenzyme A + 4-Hydroxyphenylacetate
